Operon: dnaX to bofA operon
Species: Bacillus subtilis 168
Database: SubtiWiki

Genes in order:
1. dnaX (BSU_00190): DNA polymerase  III (gamma and tau subunits)
2. yaaK (BSU_00200)
3. recR (BSU_00210): formation of RecA DNA repair centers
4. yaaL (BSU_00220): unknown
5. bofA (BSU_00230): inhibitor of SpoIVFB metalloprotease
